Reaction: 3-hydroxypimeloyl-CoA:NAD+ oxidoreductase
KEGG reaction R05305

Equation:
3-Hydroxypimeloyl-CoA + NAD+ <=> 3-Oxopimeloyl-CoA + NADH + H+

Compounds:
  NAD+ (C00003, C21H28N7O14P2)
  NADH (C00004, C21H29N7O14P2)
  H+ (C00080, H)
  3-Hydroxypimeloyl-CoA (C06714, C28H46N7O20P3S)
  3-Oxopimeloyl-CoA (C06715, C28H44N7O20P3S)

Substrate-product pairs:
  NAD+ / NADH (RC00001)
  3-Hydroxypimeloyl-CoA / 3-Oxopimeloyl-CoA (RC00029)

Pathways:
  Benzoate degradation (map00362)
  Metabolic pathways (map01100)
  Microbial metabolism in diverse environments (map01120)

Enzymes:
  3-hydroxypimeloyl-CoA dehydrogenase (EC 1.1.1.259)
  3-hydroxyacyl-CoA dehydrogenase (EC 1.1.1.35)

Orthologs:
  3-hydroxyacyl-CoA dehydrogenase / enoyl-CoA hydratase / 3-hydroxybutyryl-CoA epimerase (fadJ, K01782): E. coli fadJ
  3-hydroxyacyl-CoA dehydrogenase / enoyl-CoA hydratase / 3-hydroxybutyryl-CoA epimerase / enoyl-CoA isomerase (fadB, K01825): E. coli fadB
  3-hydroxyacyl-CoA dehydrogenase (fadN, K07516)

Cross-references:
  RHEA: 11171
